Caption: Engineering a self-sustaining FBP in plants.(A) Schematic of the engineered metabolic pathway. Enzyme origins are indicated by mushroom (fungal) and plantlet (plant) symbols. In the native plant phenylpropanoid pathway, caffeic acid is synthesized from phenylalanine and serves as the substrate for the heterologous fungal bioluminescence cycle. This cycle is catalyzed by four enzymes: hispidin synthase (HispS), hispidin-3-hydroxylase (H3H), luciferase (Luz), and caffeylpyruvate hydrolase (CPH). CPH enables substrate recycling, thereby establishing a self-sustaining luminescence system that functions without exogenous luciferin. Enzyme abbreviations: PAL, phenylalanine ammonia-lyase; C4H, cinnamate 4-hydroxylase; 4CL, 4-coumarate: CoA ligase; HCT, hydroxycinnamoyl-CoA: shikimate/quinate hydroxycinnamoyltransferase; C3′H, coumaroyl shikimate/quinate 3′-hydroxylase; CSE, caffeoyl shikimate esterase. Metabolites: Mal-CoA, malonyl-CoA; CoA, coenzyme A; NAD(P)H, nicotinamide adenine dinucleotide phosphate.(B) Luminescence phenotype of plants expressing the FBP module, demonstrating their capacity to emit visible light
Paper: Sustainable bioenergy manufacturing in plants. Xiaolei Yu, et al. Plant Commun. 2026 Mar 09;7(3). PMC12983245, F3
Pathway figure: Engineering a self-sustaining FBP in plants
